Organism: Homo sapiens

Steps, following the curated links (steps without a link are placed after those that make their inputs):

Reaction 1: DAG is metabolized by DAGL to 2-AG
DAG => 2AG + Fatty Acid
Compartment: plasma membrane
Catalysed by: Diacylglycerol lipase, monoacylglycerol lipase activity (EC 3.1.1.23)
Diacylglycerol lipase (DAGL) hydrolyzes diacylglycerol (DAG) at the sn-1 position, producing 2-monoacylglycerols, including 2-arachidonlyglycerol (2-AG) and free fatty acid. This reaction was first characterised for the release of arachidonate from membrane phospholipids in platelets, but is also involved in the spatial and temporal regulation of endocannabinoid signaling in the brain. DAGL exhibits strong selectivity for diacylglycerols over phospholipids, monoacylglycerols, triacylglycerols and fatty acid amides, and prefers the acyl group at sn-1 position to that at sn-2.
Where:
  DAG = 1,2-diacyl-sn-glycerol
  2AG = 2-arachidonoylglycerol
  Diacylglycerol lipase = any of DAGLA, DAGLB
References, PMID: 19126434, 10348910
Follows, from another pathway: PLC gamma 2-mediated PIP2 hydrolysis; PLC-beta hydrolyses PIP2 to DAG and IP3; PLC beta-mediated PIP2 hydrolysis
Followed by: step 2

Reaction 2: 2-AG hydrolysis to arachidonate by MAGL
2AG [plasma membrane] + H2O [cytosol] => Glycerol [cytosol] + AA [plasma membrane] + H+ [cytosol]
Catalysed by: MGLL [plasma membrane], monoacylglycerol lipase activity (EC 3.1.1.23)
Monoacylglycerol lipase (MAGL) is a key enzyme in the hydrolysis of the endocannabinoid 2-arachidonoylglycerol to arachidonate and glycerol. In adipocytes MAGL and hormone-sensitive lipase (LIPE) hydrolyze intracellular triglyceride stores. MAGL may also complement lipoprotein lipase (LPL) in completing hydrolysis of monoglycerides resulting from degradation of lipoprotein triglycerides.
Where:
  AA = arachidonate
References, PMID: 11470505, 7295321, 18096503, 16116451

Reaction 3: ABHD6,12 hydrolyse 3AG
3AG [plasma membrane] + H2O [cytosol] => Glycerol [cytosol] + AA [plasma membrane] + H+ [cytosol]
Catalysed by: ABHD6,12 [plasma membrane], monoacylglycerol lipase activity (EC 3.1.1.23)
Three members of the serine hydrolase family are involved in the degradation of the endocannabinoid 2-arachidonoylyglycerol (C20:4) (2AG). The major enzymatic route for 2AG inactivation is via hydrolysis, generating arachidonic acid (AA) and glycerol. Two of the serine hydrolases, monoacylglycerol lipases 6 and 12 (ABHD6 and 12), have preference for the 3-acyl isomer of arachidonoylyglycerol (3AG) although they can also hydrolyse 2AG at a lower rate (Navia-Paldanius et al. 2012, Savinainen et al. 2012).
Where:
  3AG = 3-arachidonoyl-sn-glycerol
  ABHD6,12 = any of ABHD12, ABHD6
References, PMID: 22969151, 21418147

Members (5): ABHD12, ABHD6, DAGLA, DAGLB, MGLL

Pathway: Arachidonate production from DAG
Reactome R-HSA-426048; GO: arachidonate metabolic process (GO:0019369)

Parent pathway: Effects of PIP2 hydrolysis

Diacylglycerol (DAG) is an important source of arachidonic acid, a signalling molecule and the precursor of the prostaglandins. In human platelet almost all the DAG produced from phosphatidylinositol degradation contains arachidonate (Takamura et al. 1987). DAG is hydrolysed by DAG lipase to 2-arachidonylglycerol (2-AG) which is further hydrolysed by monoacylglycerol lipase. 2-AG is an agonist of cannabinoid receptor 1.
References, PMID: 7295321, 6788766, 3102469, 11588122